MNXR168879: cyclo(L-tyrosyl-L-tyrosyl) synthase

Reaction: cyclo(L-tyrosyl-L-tyrosyl) + 2 tRNA(Tyr) = 2 L-Tyrosyl-tRNA(Tyr)
Not balanced or not checked.
EC numbers: 2.3.2.21 (cyclo(L-tyrosyl-L-tyrosyl) synthase)

The same reaction in each source database:
- Rhea 46448: 2 L-tyrosyl-tRNA(Tyr) = cyclo(L-tyrosyl-L-tyrosyl) + 2 tRNA(Tyr)
